Ansamitocinoside P-3 (cpd21372) in ModelSEED biochemistry

formula C37H51ClN2O14, charge 0, mass 782.0; SMILES COc1cc2cc(c1Cl)N([C@@H]1O[C@H](CO)[C@@H](O)[C@H](O)[C@H]1O)C(=O)C[C@H](OC(=O)C(C)C)[C@]1(C)O[C@H]1[C@H](C)[C@@H]1C[C@@](O)(NC(=O)O1)[C@H](OC)/C=C/C=C(\C)C2; InChIKey ULDWTSQHEYEWRZ-CBEYZXOKSA-N

Synonyms: AGP-3

KEGG C20139

Formed in:
- UDP-glucose + N-Demethylansamitocin P-3 <=> UDP + H+ + Ansamitocinoside P-3 (rxn16698, EC 2.4.1.-)
- Phosphate + 4''-O-Carbamoyl ansamitocinoside P-3 => Carbamoylphosphate + Ansamitocinoside P-3 (rxn16699, EC 2.1.3.-)